Curated chemical-gene interactions, Comparative Toxicogenomics Database (part 2 of 2)
Organism: Mus musculus

- [the compound co-treated with Ascorbic Acid] results in increased expression of SMAD4 protein (PMID 38914176)
- N-(oxo-5,6-dihydrophenanthridin-2-yl)-N,N-dimethylacetamide hydrochloride inhibits the reaction [[Ascorbic Acid co-treated with Dexamethasone co-treated with the compound] results in increased expression of SMAD4 mRNA] (PMID 26492236)
- Particulate Matter inhibits the reaction [[the compound co-treated with Ascorbic Acid] results in increased expression of SMAD4 protein] (PMID 38914176)
- SMAD4 protein promotes the reaction [Particulate Matter inhibits the reaction [[the compound co-treated with Ascorbic Acid] results in increased expression of SP7 protein]] (PMID 38914176)
- [Ascorbic Acid co-treated with Dexamethasone co-treated with the compound] results in increased expression of SMAD5 mRNA (PMID 26492236)
- N-(oxo-5,6-dihydrophenanthridin-2-yl)-N,N-dimethylacetamide hydrochloride inhibits the reaction [[Ascorbic Acid co-treated with Dexamethasone co-treated with the compound] results in increased expression of SMAD5 mRNA] (PMID 26492236)
- [Ascorbic Acid co-treated with Dexamethasone co-treated with the compound] results in increased expression of SMAD9 mRNA (PMID 26492236)
- N-(oxo-5,6-dihydrophenanthridin-2-yl)-N,N-dimethylacetamide hydrochloride inhibits the reaction [[Ascorbic Acid co-treated with Dexamethasone co-treated with the compound] results in increased expression of SMAD9 mRNA] (PMID 26492236)
- [Particulate Matter co-treated with the compound co-treated with Ascorbic Acid] results in increased expression of SMURF1 mRNA (PMID 38914176)
- [Ascorbic Acid co-treated with the compound co-treated with Dexamethasone] results in decreased expression of SOX2 mRNA (PMID 28189605)
- [Ascorbic Acid co-treated with Dexamethasone co-treated with the compound] results in increased expression of SP7 mRNA (PMID 26492236)
- [Ascorbic Acid co-treated with Dexamethasone co-treated with the compound] results in increased expression of SP7 protein (PMID 26492236)
- [the compound co-treated with Ascorbic Acid] results in increased expression of SP7 mRNA (PMID 38914176)
- [the compound co-treated with Ascorbic Acid] results in increased expression of SP7 protein (PMID 38914176)
- [Folic Acid co-treated with Ascorbic Acid co-treated with the compound] results in increased expression of SP7 mRNA (PMID 32324263)
- [Folic Acid co-treated with Ascorbic Acid co-treated with the compound] results in increased expression of SP7 protein (PMID 32324263)
- N-(oxo-5,6-dihydrophenanthridin-2-yl)-N,N-dimethylacetamide hydrochloride inhibits the reaction [[Ascorbic Acid co-treated with Dexamethasone co-treated with the compound] results in increased expression of SP7 mRNA] (PMID 26492236)
- N-(oxo-5,6-dihydrophenanthridin-2-yl)-N,N-dimethylacetamide hydrochloride inhibits the reaction [[Ascorbic Acid co-treated with Dexamethasone co-treated with the compound] results in increased expression of SP7 protein] (PMID 26492236)
- Particulate Matter inhibits the reaction [[the compound co-treated with Ascorbic Acid] results in increased expression of SP7 mRNA] (PMID 38914176)
- Particulate Matter inhibits the reaction [[the compound co-treated with Ascorbic Acid] results in increased expression of SP7 protein] (PMID 38914176)
- [Ascorbic Acid co-treated with Dexamethasone co-treated with the compound] results in increased expression of SPP1 mRNA (PMID 26492236)
- N-(oxo-5,6-dihydrophenanthridin-2-yl)-N,N-dimethylacetamide hydrochloride inhibits the reaction [[Ascorbic Acid co-treated with Dexamethasone co-treated with the compound] results in increased expression of SPP1 mRNA] (PMID 26492236)
- [Ascorbic Acid co-treated with the compound] results in increased expression of and results in increased secretion of TNFSF11 protein (PMID 32156525)
- [Dexamethasone co-treated with Ascorbic Acid co-treated with the compound] affects the expression of WNT1 mRNA (PMID 28921615)
- [Dexamethasone co-treated with Ascorbic Acid co-treated with the compound] affects the expression of WNT1 protein (PMID 28921615)
- Diethylhexyl Phthalate affects the reaction [[Dexamethasone co-treated with Ascorbic Acid co-treated with the compound] affects the expression of WNT1 mRNA] (PMID 28921615)
- Diethylhexyl Phthalate affects the reaction [[Dexamethasone co-treated with Ascorbic Acid co-treated with the compound] affects the expression of WNT1 protein] (PMID 28921615)
- mono-(2-ethylhexyl)phthalate affects the reaction [[Dexamethasone co-treated with Ascorbic Acid co-treated with the compound] affects the expression of WNT1 mRNA] (PMID 28921615)
- mono-(2-ethylhexyl)phthalate affects the reaction [[Dexamethasone co-treated with Ascorbic Acid co-treated with the compound] affects the expression of WNT1 protein] (PMID 28921615)
- [Ascorbic Acid co-treated with the compound co-treated with Dexamethasone] results in increased expression of WNT11 mRNA (PMID 28189605)
- cadmium sulfate inhibits the reaction [[Ascorbic Acid co-treated with the compound co-treated with Dexamethasone] results in increased expression of WNT11 mRNA] (PMID 28189605)

Effects on cell and tissue processes:
- [Ascorbic Acid co-treated with the compound co-treated with Dexamethasone co-treated with INS1 protein co-treated with Firemaster 550] results in decreased alkaline phosphatase activity, in Bone Marrow Cells, Cells, Cultured (PMID 25062436)
- [Ascorbic Acid co-treated with the compound co-treated with Dexamethasone co-treated with INS1 protein co-treated with triphenyl phosphate] results in decreased alkaline phosphatase activity, in Bone Marrow Cells, Cells, Cultured (PMID 25062436)
- [Ascorbic Acid co-treated with the compound co-treated with Dexamethasone co-treated with INS protein] results in increased alkaline phosphatase activity, in Bone Marrow, Stromal Cells, Cells, Cultured (PMID 32473317)
- [the compound co-treated with Ascorbic Acid] results in increased alkaline phosphatase activity, in Osteoblasts, Cell Line, Transformed (PMID 38914176)
- [Dexamethasone co-treated with Ascorbic Acid co-treated with the compound] affects alkaline phosphatase activity, in Mesenchymal Stem Cells, Cells, Cultured (PMID 28921615)
- Diethylhexyl Phthalate affects the reaction [[Dexamethasone co-treated with Ascorbic Acid co-treated with the compound] affects alkaline phosphatase activity], in Mesenchymal Stem Cells, Cells, Cultured (PMID 28921615)
- mono-(2-ethylhexyl)phthalate affects the reaction [[Dexamethasone co-treated with Ascorbic Acid co-treated with the compound] affects alkaline phosphatase activity], in Mesenchymal Stem Cells, Cells, Cultured (PMID 28921615)
- Particulate Matter inhibits the reaction [[the compound co-treated with Ascorbic Acid] results in increased alkaline phosphatase activity], in Osteoblasts, Cell Line, Transformed (PMID 38914176)
- Pioglitazone inhibits the reaction [[Ascorbic Acid co-treated with the compound co-treated with Dexamethasone co-treated with INS protein] results in increased alkaline phosphatase activity], in Bone Marrow, Stromal Cells, Cells, Cultured (PMID 32473317)
- Rosiglitazone inhibits the reaction [[Ascorbic Acid co-treated with the compound co-treated with Dexamethasone co-treated with INS protein] results in increased alkaline phosphatase activity], in Bone Marrow, Stromal Cells, Cells, Cultured (PMID 32473317)
- T 0070907 affects the reaction [Diethylhexyl Phthalate affects the reaction [[Dexamethasone co-treated with Ascorbic Acid co-treated with the compound] affects alkaline phosphatase activity]], in Mesenchymal Stem Cells, Cells, Cultured (PMID 28921615)
- T 0070907 affects the reaction [mono-(2-ethylhexyl)phthalate affects the reaction [[Dexamethasone co-treated with Ascorbic Acid co-treated with the compound] affects alkaline phosphatase activity]], in Mesenchymal Stem Cells, Cells, Cultured (PMID 28921615)
- tributyltin inhibits the reaction [[Ascorbic Acid co-treated with the compound co-treated with Dexamethasone co-treated with INS protein] results in increased alkaline phosphatase activity], in Bone Marrow, Stromal Cells, Cells, Cultured (PMID 32473317)
- [Ascorbic Acid co-treated with the compound co-treated with Dexamethasone co-treated with INS1 protein co-treated with Firemaster 550] results in decreased bone mineralization, in Bone Marrow Cells, Cells, Cultured (PMID 25062436)
- [Ascorbic Acid co-treated with the compound] results in increased bone mineralization, in Bone and Bones, Cell Line (PMID 30731080)
- [Ascorbic Acid co-treated with the compound] results in increased bone mineralization, in Osteoblasts, Cell Line (PMID 12496288)
- icaritin inhibits the reaction [[lead nitrate results in increased abundance of Lead] inhibits the reaction [[Ascorbic Acid co-treated with the compound] results in increased bone mineralization]], in Bone and Bones, Cell Line (PMID 30731080)
- IGF1 protein promotes the reaction [[Ascorbic Acid co-treated with the compound] results in increased bone mineralization], in Osteoblasts, Cell Line (PMID 12496288)
- ipriflavone promotes the reaction [[Ascorbic Acid co-treated with the compound] results in increased bone mineralization], in Osteoblasts, Cell Line (PMID 12496288)
- [lead nitrate results in increased abundance of Lead] inhibits the reaction [[Ascorbic Acid co-treated with the compound] results in increased bone mineralization], in Bone and Bones, Cell Line (PMID 30731080)
- [Ascorbic Acid co-treated with the compound co-treated with Dexamethasone co-treated with INS1 protein co-treated with Firemaster 550] results in increased fat cell differentiation, in Bone Marrow Cells, Cells, Cultured (PMID 25062436)
- [Ascorbic Acid co-treated with the compound co-treated with Dexamethasone co-treated with INS1 protein co-treated with triphenyl phosphate] results in increased fat cell differentiation, in Bone Marrow Cells, Cells, Cultured (PMID 25062436)
- [Ascorbic Acid co-treated with the compound co-treated with Dexamethasone co-treated with INS protein] results in increased fat cell differentiation, in Bone Marrow, Stromal Cells, Cells, Cultured (PMID 32473317)
- d,d-T80-prallethrin promotes the reaction [[Ascorbic Acid co-treated with the compound co-treated with Dexamethasone co-treated with INS protein] results in increased fat cell differentiation], in Bone Marrow, Stromal Cells, Cells, Cultured (PMID 32473317)
- enilconazole inhibits the reaction [[Ascorbic Acid co-treated with the compound co-treated with Dexamethasone co-treated with INS protein] results in increased fat cell differentiation], in Bone Marrow, Stromal Cells, Cells, Cultured (PMID 32473317)
- Fenthion promotes the reaction [[Ascorbic Acid co-treated with the compound co-treated with Dexamethasone co-treated with INS protein] results in increased fat cell differentiation], in Bone Marrow, Stromal Cells, Cells, Cultured (PMID 32473317)
- Pioglitazone promotes the reaction [[Ascorbic Acid co-treated with the compound co-treated with Dexamethasone co-treated with INS protein] results in increased fat cell differentiation], in Bone Marrow, Stromal Cells, Cells, Cultured (PMID 32473317)
- pyrimethanil promotes the reaction [[Ascorbic Acid co-treated with the compound co-treated with Dexamethasone co-treated with INS protein] results in increased fat cell differentiation], in Bone Marrow, Stromal Cells, Cells, Cultured (PMID 32473317)
- quinoxyfen promotes the reaction [[Ascorbic Acid co-treated with the compound co-treated with Dexamethasone co-treated with INS protein] results in increased fat cell differentiation], in Bone Marrow, Stromal Cells, Cells, Cultured (PMID 32473317)
- Rosiglitazone promotes the reaction [[Ascorbic Acid co-treated with the compound co-treated with Dexamethasone co-treated with INS protein] results in increased fat cell differentiation], in Bone Marrow, Stromal Cells, Cells, Cultured (PMID 32473317)
- tetrabromobisphenol A promotes the reaction [[Ascorbic Acid co-treated with the compound co-treated with Dexamethasone co-treated with INS protein] results in increased fat cell differentiation], in Bone Marrow, Stromal Cells, Cells, Cultured (PMID 32473317)
- Tretinoin inhibits the reaction [[Ascorbic Acid co-treated with the compound co-treated with Dexamethasone co-treated with INS protein] results in increased fat cell differentiation], in Bone Marrow, Stromal Cells, Cells, Cultured (PMID 32473317)
- tributyltin promotes the reaction [[Ascorbic Acid co-treated with the compound co-treated with Dexamethasone co-treated with INS protein] results in increased fat cell differentiation], in Bone Marrow, Stromal Cells, Cells, Cultured (PMID 32473317)
- triphenyl phosphate promotes the reaction [[Ascorbic Acid co-treated with the compound co-treated with Dexamethasone co-treated with INS protein] results in increased fat cell differentiation], in Bone Marrow, Stromal Cells, Cells, Cultured (PMID 32473317)
- triphenyltin hydroxide promotes the reaction [[Ascorbic Acid co-treated with the compound co-treated with Dexamethasone co-treated with INS protein] results in increased fat cell differentiation], in Bone Marrow, Stromal Cells, Cells, Cultured (PMID 32473317)
- [Ascorbic Acid co-treated with the compound co-treated with Dexamethasone co-treated with INS1 protein] results in increased ossification, in Bone Marrow Cells, Cells, Cultured (PMID 25062436)
- [Ascorbic Acid co-treated with the compound] results in increased ossification, in Skull, Osteoblasts, Cell Line (PMID 32324263)
- [the compound co-treated with Ascorbic Acid] results in increased ossification, in Osteoblasts, Cell Line, Transformed (PMID 38914176)
- [[the compound co-treated with Ascorbic Acid] results in increased ossification] which results in increased osteoblast differentiation, in Osteoblasts, Cell Line, Transformed (PMID 38914176)
- [Dexamethasone co-treated with Ascorbic Acid co-treated with the compound] results in increased ossification, in RAW 264.7 Cells (PMID 38081572)
- [Dexamethasone co-treated with Ascorbic Acid co-treated with the compound] results in increased ossification, in Skull, Osteoblasts, Cell Line (PMID 38081572)
- Particulate Matter inhibits the reaction [[the compound co-treated with Ascorbic Acid] results in increased ossification], in Osteoblasts, Cell Line, Transformed (PMID 38914176)
- [Ascorbic Acid co-treated with the compound co-treated with Dexamethasone] results in increased osteoblast differentiation, in Bone and Bones, Cell Line (PMID 30312686)
- [Ascorbic Acid co-treated with the compound] results in increased osteoblast differentiation, in Bone and Bones, Cell Line (PMID 30731080)
- [the compound co-treated with Ascorbic Acid] results in increased osteoblast differentiation, in Osteoblasts, Cell Line, Transformed (PMID 38914176)
- [Dexamethasone co-treated with Ascorbic Acid co-treated with the compound] results in increased osteoblast differentiation, in Mesenchymal Stem Cells, Cells, Cultured (PMID 28921615)
- Diethylhexyl Phthalate inhibits the reaction [[Dexamethasone co-treated with Ascorbic Acid co-treated with the compound] results in increased osteoblast differentiation], in Mesenchymal Stem Cells, Cells, Cultured (PMID 28921615)
- [lead nitrate results in increased abundance of Lead] inhibits the reaction [[Ascorbic Acid co-treated with the compound] results in increased osteoblast differentiation], in Bone and Bones, Cell Line (PMID 30731080)
- mono-(2-ethylhexyl)phthalate inhibits the reaction [[Dexamethasone co-treated with Ascorbic Acid co-treated with the compound] results in increased osteoblast differentiation], in Mesenchymal Stem Cells, Cells, Cultured (PMID 28921615)
- [BMP2 protein co-treated with Ascorbic Acid co-treated with the compound] results in increased osteoclast differentiation, in Bone and Bones, Cell Line (PMID 26319416)
- [[BMP2 protein co-treated with Ascorbic Acid co-treated with the compound] results in increased osteoclast differentiation] which results in decreased expression of SREBF2 mRNA, in Bone and Bones, Cell Line (PMID 26319416)
- [[BMP2 protein co-treated with Ascorbic Acid co-treated with the compound] results in increased osteoclast differentiation] which results in increased expression of SREBF1 mRNA, in Bone and Bones, Cell Line (PMID 26319416)
- 4-(4-fluorophenyl)-2-(4-hydroxyphenyl)-5-(4-pyridyl)imidazole inhibits the reaction [[[Dexamethasone co-treated with the compound co-treated with Ascorbic Acid] co-treated with fasudil] results in increased positive regulation of alkaline phosphatase activity], in Bone Marrow, Mesenchymal Stem Cells, Cells, Cultured (PMID 31935364)
- [[Dexamethasone co-treated with the compound co-treated with Ascorbic Acid] co-treated with fasudil] results in increased positive regulation of alkaline phosphatase activity, in Bone Marrow, Mesenchymal Stem Cells, Cells, Cultured (PMID 31935364)
- 4-(4-fluorophenyl)-2-(4-hydroxyphenyl)-5-(4-pyridyl)imidazole inhibits the reaction [[[Dexamethasone co-treated with the compound co-treated with Ascorbic Acid] co-treated with fasudil] results in increased positive regulation of biomineral tissue development], in Bone Marrow, Mesenchymal Stem Cells, Cells, Cultured (PMID 31935364)
- [Ascorbic Acid co-treated with the compound co-treated with Dexamethasone] results in increased positive regulation of biomineral tissue development, in Embryonic Stem Cells, Cell Line (PMID 28189605)
- [[Ascorbic Acid co-treated with Dexamethasone co-treated with the compound] results in increased positive regulation of extracellular matrix constituent secretion] which results in increased positive regulation of biomineral tissue development, in Mesenchymal Stem Cells, Cells, Cultured (PMID 26492236)
- [[Ascorbic Acid co-treated with Dexamethasone co-treated with the compound] results in increased positive regulation of extracellular matrix constituent secretion] which results in increased positive regulation of biomineral tissue development, in Osteoblasts, Cell Line (PMID 26492236)
- [[Dexamethasone co-treated with the compound co-treated with Ascorbic Acid] co-treated with fasudil] results in increased positive regulation of biomineral tissue development, in Bone Marrow, Mesenchymal Stem Cells, Cells, Cultured (PMID 31935364)
- N-(oxo-5,6-dihydrophenanthridin-2-yl)-N,N-dimethylacetamide hydrochloride inhibits the reaction [[[Ascorbic Acid co-treated with Dexamethasone co-treated with the compound] results in increased positive regulation of extracellular matrix constituent secretion] which results in increased positive regulation of biomineral tissue development], in Mesenchymal Stem Cells, Cells, Cultured (PMID 26492236)
- N-(oxo-5,6-dihydrophenanthridin-2-yl)-N,N-dimethylacetamide hydrochloride inhibits the reaction [[[Ascorbic Acid co-treated with Dexamethasone co-treated with the compound] results in increased positive regulation of extracellular matrix constituent secretion] which results in increased positive regulation of biomineral tissue development], in Osteoblasts, Cell Line (PMID 26492236)
- 4-(4-fluorophenyl)-2-(4-hydroxyphenyl)-5-(4-pyridyl)imidazole inhibits the reaction [[[Dexamethasone co-treated with the compound co-treated with Ascorbic Acid] co-treated with fasudil] results in increased positive regulation of collagen biosynthetic process], in Bone Marrow, Mesenchymal Stem Cells, Cells, Cultured (PMID 31935364)
- [[Dexamethasone co-treated with the compound co-treated with Ascorbic Acid] co-treated with fasudil] results in increased positive regulation of collagen biosynthetic process, in Bone Marrow, Mesenchymal Stem Cells, Cells, Cultured (PMID 31935364)
- [Ascorbic Acid co-treated with Dexamethasone co-treated with the compound] results in increased positive regulation of extracellular matrix constituent secretion, in Mesenchymal Stem Cells, Cells, Cultured (PMID 26492236)
- [Ascorbic Acid co-treated with Dexamethasone co-treated with the compound] results in increased positive regulation of extracellular matrix constituent secretion, in Osteoblasts, Cell Line (PMID 26492236)
- N-(oxo-5,6-dihydrophenanthridin-2-yl)-N,N-dimethylacetamide hydrochloride inhibits the reaction [[Ascorbic Acid co-treated with Dexamethasone co-treated with the compound] results in increased positive regulation of extracellular matrix constituent secretion], in Mesenchymal Stem Cells, Cells, Cultured (PMID 26492236)
- N-(oxo-5,6-dihydrophenanthridin-2-yl)-N,N-dimethylacetamide hydrochloride inhibits the reaction [[Ascorbic Acid co-treated with Dexamethasone co-treated with the compound] results in increased positive regulation of extracellular matrix constituent secretion], in Osteoblasts, Cell Line (PMID 26492236)
- [Ascorbic Acid co-treated with the compound co-treated with Dexamethasone] results in increased positive regulation of osteoblast differentiation, in Embryonic Stem Cells, Cell Line (PMID 28189605)
- [Ascorbic Acid co-treated with the compound] results in increased positive regulation of osteoblast differentiation, in Skull, Osteoblasts, Cells, Cultured (PMID 31150804)
- [Ascorbic Acid co-treated with the compound] results in increased positive regulation of osteoblast differentiation, in Osteoblasts, Cell Line (PMID 32156525)
- [Ascorbic Acid co-treated with Dexamethasone co-treated with the compound] results in increased positive regulation of osteoblast differentiation, in Mesenchymal Stem Cells, Cells, Cultured (PMID 26492236)
- [Ascorbic Acid co-treated with Dexamethasone co-treated with the compound] results in increased positive regulation of osteoblast differentiation, in Osteoblasts, Cell Line (PMID 26492236)
- [the compound co-treated with ascorbate-2-phosphate] results in increased positive regulation of osteoblast differentiation, in Bone Marrow, Mesenchymal Stem Cells (PMID 26824325)
- cadmium sulfate inhibits the reaction [[Ascorbic Acid co-treated with the compound co-treated with Dexamethasone] results in increased positive regulation of osteoblast differentiation], in Embryonic Stem Cells, Cell Line (PMID 28189605)
- [Dexamethasone co-treated with the compound co-treated with Ascorbic Acid] results in increased positive regulation of osteoblast differentiation, in Bone Marrow, Mesenchymal Stem Cells, Cells, Cultured (PMID 31935364)
- N-(oxo-5,6-dihydrophenanthridin-2-yl)-N,N-dimethylacetamide hydrochloride inhibits the reaction [[Ascorbic Acid co-treated with Dexamethasone co-treated with the compound] results in increased positive regulation of osteoblast differentiation], in Mesenchymal Stem Cells, Cells, Cultured (PMID 26492236)
- N-(oxo-5,6-dihydrophenanthridin-2-yl)-N,N-dimethylacetamide hydrochloride inhibits the reaction [[Ascorbic Acid co-treated with Dexamethasone co-treated with the compound] results in increased positive regulation of osteoblast differentiation], in Osteoblasts, Cell Line (PMID 26492236)
- 4-(4-fluorophenyl)-2-(4-hydroxyphenyl)-5-(4-pyridyl)imidazole inhibits the reaction [[[Dexamethasone co-treated with the compound co-treated with Ascorbic Acid] co-treated with fasudil] results in increased positive regulation of p38MAPK cascade], in Bone Marrow, Mesenchymal Stem Cells, Cells, Cultured (PMID 31935364)
- [[Dexamethasone co-treated with the compound co-treated with Ascorbic Acid] co-treated with fasudil] results in increased positive regulation of p38MAPK cascade, in Bone Marrow, Mesenchymal Stem Cells, Cells, Cultured (PMID 31935364)

Compound: beta-glycerophosphoric acid (MeSH C031463)
